Ortholog: troponin C, slow skeletal and cardiac muscles
KEGG ortholog K05865
Symbol: TNNC1

Pathways:
- Calcium signaling pathway (map04020)
- Cardiac muscle contraction (map04260)
- Adrenergic signaling in cardiomyocytes (map04261)
- Motor proteins (map04814)
- Cytoskeleton in muscle cells (map04820)
- Hypertrophic cardiomyopathy (map05410)
- Dilated cardiomyopathy (map05414)

Diseases:
- Hypertrophic cardiomyopathy (H00292)
- Dilated cardiomyopathy (H00294)

Functional classification:
- KEGG Orthology (KO) > Brite Hierarchies > Protein families: signaling and cellular processes > Cytoskeleton proteins
- Cytoskeleton proteins > Eukaryotic cytoskeleton proteins > Actin filaments / Microfilaments > Actin-binding proteins > Troponins

Genes in model organisms:
- Homo sapiens (human): TNNC1
- Mus musculus (house mouse): Tnnc1
- Rattus norvegicus (rat): Tnnc1
- Danio rerio (zebrafish): tnnc1a, tnnc1b

Cross-references:
- GO: 0030173 0031014

References:
- Gillis TE et al. Functional and evolutionary relationships of troponin C. Physiol Genomics 32:16-27 (2007) doi:10.1152/physiolgenomics.00197.2007
